Reaction: L-serine [side 1] + L-methionine [side 2] = L-serine [side 2] + L-methionine [side 1]
Mass and charge balanced. Transport between compartments.
Compounds:
- L-serine (MNXM737787; chebi:33384), C3H7NO3, charge 0, SMILES [NH3+][C@@H](CO)C(=O)[O-]
- L-methionine (MNXM738804; chebi:57844), C5H11NO2S, charge 0, SMILES CSCC[C@H]([NH3+])C(=O)[O-]

The same reaction in each source database:
- BiGG: L-Serine [cytosol] + L-Methionine [extracellular] = L-Methionine [cytosol] + L-Serine [extracellular]
- VMH: L-serine [extracellular] + L-methionine [cytosol] => L-serine [cytosol] + L-methionine [extracellular]

Names: Amino Acid-Polyamine-Organocation (APC)
EC numbers: 2.A.3.8.1
Source identifiers: BiGG r1585, VMH r1585
MetaNetX MNXR105539
